Organism: Homo sapiens
Category: Drug Action

## Compounds and other labels in the diagram
Mexiletine

Pathway: Mexiletine Drug Metabolism Action Pathway (PW144505)